Zhuang2011 - Ecoli FBA with membrane economics (BioModels MODEL1105030000): Alternate Carbon Metabolism
Organism: Escherichia coli
182 reactions and 161 genes.

- D-Ribulose-5-phosphate <=> D-Arabinose-5-phosphate in the cytoplasm. arabinose 5 phosphate isomerase (EC 5.3.1.13), encoded by gutQ or kdsD.
- 1-4-alpha-D-glucan => Maltohexaose in the cytoplasm. alpha amylase, encoded by amyA.
- Maltose + Maltohexaose => D-Glucose + Maltoheptaose in the cytoplasm. Amylomaltase maltohexaose (EC 2.4.1.25), encoded by malQ.
- Acetyl-CoA + D-Glucose <=> 6-Acetyl-D-glucose + Coenzyme-A in the cytoplasm. D glucose O acetyltransferase (EC 2.3.1.79), encoded by maa.
- ATP + Coenzyme-A + Propionate-n-C30 => ADP + Phosphate + Propanoyl-CoA in the cytoplasm. acetate CoA ligase ADP forming (EC 6.2.1.13), encoded by prpE.
- H2O + Oxaloacetate + Propanoyl-CoA => 2-Methylcitrate + Coenzyme-A + H in the cytoplasm. 2 methylcitrate synthase (EC 2.3.3.5), encoded by prpC.
- 2-Methylcitrate => cis-2-Methylaconitate + H2O in the cytoplasm. 2 methylcitrate dehydratase (EC 4.2.1.79), encoded by prpD.
- cis-2-Methylaconitate + H2O => methylisocitrate in the cytoplasm. 2 methylisocitrate dehydratase, encoded by acnB.
- methylisocitrate <=> Pyruvate + Succinate in the cytoplasm. methylisocitrate lyase (EC 4.1.3.30), encoded by prpB.
- 2-Dehydro-3-deoxy-D-galactonate-6-phosphate <=> Glyceraldehyde-3-phosphate + Pyruvate in the cytoplasm. 2 dehydro 3 deoxy 6 phosphogalactonate aldolase (EC 4.1.2.21, 4.1.2.55), encoded by dgoA.
- D-Tagatose-1-6-biphosphate <=> Dihydroxyacetone-phosphate + Glyceraldehyde-3-phosphate in the cytoplasm. Tagatose bisphosphate aldolase (EC 4.1.2.40), encoded by (kbaZ and kbaY) or (gatZ and gatY).
- L-Fuculose-1-phosphate <=> Dihydroxyacetone-phosphate + L-Lactaldehyde in the cytoplasm. L fuculose 1 phosphate aldolase (EC 4.1.2.17), encoded by fucA or ygbL.
- Glycerol-3-phosphate + Nicotinamide-adenine-dinucleotide-phosphate <=> Dihydroxyacetone-phosphate + H + Nicotinamide-adenine-dinucleotide-phosphate--reduced in the cytoplasm. glycerol 3 phosphate dehydrogenase NADP (EC 1.1.1.94), encoded by gpsA.
- L-Rhamnulose-1-phosphate <=> Dihydroxyacetone-phosphate + L-Lactaldehyde in the cytoplasm. Rhamnulose 1 phosphate aldolase (EC 4.1.2.19), encoded by rhaD.
- H2O + L-Lactaldehyde + Nicotinamide-adenine-dinucleotide => 2 H + L-Lactate + Nicotinamide-adenine-dinucleotide--reduced in the cytoplasm. lactaldehyde dehydrogenase (EC 1.2.1.22), encoded by aldA.
- 2-Dehydro-D-gluconate + H + Nicotinamide-adenine-dinucleotide--reduced => D-Gluconate + Nicotinamide-adenine-dinucleotide in the cytoplasm. 2 dehydro D gluconate reductase NADH, encoded by ghrB.
- 5-Dehydro-D-gluconate + H + Nicotinamide-adenine-dinucleotide-phosphate--reduced <=> D-Gluconate + Nicotinamide-adenine-dinucleotide-phosphate in the cytoplasm. 5 dehydro D gluconate reductase (EC 1.1.1, 1.1.1.69), encoded by idnO.
- ATP + D-Gluconate => 6-Phospho-D-gluconate + ADP + H in the cytoplasm. gluconokinase (EC 2.7.1.12), encoded by idnK or gntK.
- Acetaldehyde + H2O + Nicotinamide-adenine-dinucleotide-phosphate => Acetate + 2 H + Nicotinamide-adenine-dinucleotide-phosphate--reduced in the cytoplasm. aldehyde dehydrogenase acetaldehyde NADP (EC 1.2.1.-, 1.2.1.4, 1.2.1.5), encoded by aldB.
- 2-Dehydro-D-gluconate + H + Nicotinamide-adenine-dinucleotide-phosphate--reduced => D-Gluconate + Nicotinamide-adenine-dinucleotide-phosphate in the cytoplasm. 2 dehydro D gluconate reductase NADPH (EC 1.1.1.215), encoded by ghrB.
- H2O + Nicotinamide-adenine-dinucleotide-phosphate + Propanal => 2 H + Nicotinamide-adenine-dinucleotide-phosphate--reduced + Propionate-n-C30 in the cytoplasm. aldehyde dehydrogenase propanal NADP, encoded by aldB.
- 2-Dehydro-L-gulonate + H + Nicotinamide-adenine-dinucleotide-phosphate--reduced => L-Idonate + Nicotinamide-adenine-dinucleotide-phosphate in the cytoplasm. 2 dehydro L gulonate reductase NADPH, encoded by ghrB.
- 5-Dehydro-D-gluconate + H + Nicotinamide-adenine-dinucleotide--reduced <=> L-Idonate + Nicotinamide-adenine-dinucleotide in the cytoplasm. L idonate 5 dehydrogenase (EC 1.1.1.264, 1.1.1.366), encoded by idnD.
- D-Glyceraldehyde + H + Nicotinamide-adenine-dinucleotide--reduced <=> Glycerol + Nicotinamide-adenine-dinucleotide in the cytoplasm. alcohol dehydrogenase glycerol (EC 1.1.1.21, 1.1.1.72), encoded by frmA.
- Glycerol + Nicotinamide-adenine-dinucleotide => Dihydroxyacetone + H + Nicotinamide-adenine-dinucleotide--reduced in the cytoplasm. Glycerol dehydrogenase (EC 1.1.1.6), encoded by gldA.
- Dihydroxyacetone + Phosphoenolpyruvate => Dihydroxyacetone-phosphate + Pyruvate in the cytoplasm. Dihydroxyacetone phosphotransferase (EC 2.7.1.121), encoded by dhaK and dhaL and dhaM and ptsH and ptsI.
- 2-Dehydro-L-gulonate + H + Nicotinamide-adenine-dinucleotide--reduced => L-Idonate + Nicotinamide-adenine-dinucleotide in the cytoplasm. 2 dehydro L gulonate reductase NADH, encoded by ghrB.
- H2O + Nicotinamide-adenine-dinucleotide + Phenylacetaldehyde => 2 H + Nicotinamide-adenine-dinucleotide--reduced + Phenylacetic-acid in the cytoplasm. aldehyde dehydrogenase phenylacetaldehyde NAD, encoded by feaB.
- 3-hydroxycinnamic-acid + H + Nicotinamide-adenine-dinucleotide--reduced + O2 => 2-3-dihydroxicinnamic-acid + H2O + Nicotinamide-adenine-dinucleotide in the cytoplasm. 3 hydroxycinnamate hydroxylase (EC 1.14.13.127), encoded by mhpA.
- 2-3-dihydroxicinnamic-acid + O2 => H + 2-hydroxy-6-ketononatrienedioate in the cytoplasm. 2 3 dihydroxycinnamate 1 2 dioxygenase (EC 1.13.11.16), encoded by mhpB.
- H2O + 2-hydroxy-6-ketononatrienedioate => Fumarate + H + 2-Oxopent-4-enoate in the cytoplasm. 2 hydroxy 6 ketononotrienedioate hydrolase (EC 3.7.1.14), encoded by mhpC.
- H2O + 2-Oxopent-4-enoate => 4-Hydroxy-2-oxopentanoate in the cytoplasm. 2 oxopent 4 enoate hydratase (EC 4.2.1.80), encoded by mhpD.
- 4-Hydroxy-2-oxopentanoate => Acetaldehyde + Pyruvate in the cytoplasm. 4 hydroxy 2 oxopentanoate aldolase (EC 4.1.2, 4.1.2.n4, 4.1.3.39), encoded by mhpE.
- Acetaldehyde + H2O + Nicotinamide-adenine-dinucleotide => Acetate + 2 H + Nicotinamide-adenine-dinucleotide--reduced in the cytoplasm. aldehyde dehydrogenase acetaldehyde NAD (EC 1.2.1.3, 1.2.1.5), encoded by puuC.
- 3-3-hydroxy-phenyl-propionate + H + Nicotinamide-adenine-dinucleotide--reduced + O2 => 3-2-3-Dihydroxyphenyl-propanoate + H2O + Nicotinamide-adenine-dinucleotide in the cytoplasm. 3 3 hydroxy phenyl propionate hydroxylase (EC 1.14.13.127), encoded by mhpA.
- 3-2-3-Dihydroxyphenyl-propanoate + O2 => H + 2-Hydroxy-6-oxonona-2-4-diene-1-9-dioate in the cytoplasm. 2 3 dihydroxypheylpropionate 1 2 dioxygenase (EC 1.13.11.16), encoded by mhpB.
- H2O + 2-Hydroxy-6-oxonona-2-4-diene-1-9-dioate => H + 2-Oxopent-4-enoate + Succinate in the cytoplasm. 2 hydroxy 6 ketonona 2 4 dienedioic acid hydrolase (EC 3.7.1.14), encoded by mhpC.
- Propanoyl-CoA + Succinate => Propionate-n-C30 + Succinyl-CoA in the cytoplasm. Propanoyl CoA succinate CoA transferase (EC 2.8.3.1), encoded by scpC.
- ADP + Propanoyl-phosphate <=> ATP + Propionate-n-C30 in the cytoplasm. Propionate kinase (EC 2.7.2.15), encoded by tdcD.
- Succinyl-CoA => R-Methylmalonyl-CoA in the cytoplasm. Methylmalonyl CoA mutase (EC 5.4.99.2), encoded by scpA.
- R-Methylmalonyl-CoA <=> S-Methylmalonyl-CoA in the cytoplasm. methylmalonyl CoA epimerase (EC 5.1.99.1), no gene assigned.
- H + S-Methylmalonyl-CoA => CO2 + Propanoyl-CoA in the cytoplasm. Methylmalonyl CoA decarboxylase (EC 4.1.1.41, 4.1.1.9), encoded by scpB.
- Phosphate + Propanoyl-CoA => Coenzyme-A + Propanoyl-phosphate in the cytoplasm. Phosphate acetyltransferase (EC 2.3.1.222, 2.3.1.8), encoded by pta.
- Acetyl-CoA + Maltose <=> Acetyl-maltose + Coenzyme-A in the cytoplasm. maltose O acetyltransferase (EC 2.3.1.79), encoded by maa.
- 2-Oxobutanoate + Coenzyme-A => Formate + Propanoyl-CoA in the cytoplasm. 2 Oxobutanoate formate lyase (EC 2.3.1, 2.3.1.54), encoded by ((pflA and pflB) and grcA) or (pflA and pflB) or (pflA and tdcE).
- ATP + Coenzyme-A + Phenylacetic-acid => AMP + Phenylacetyl-CoA + Diphosphate in the cytoplasm. phenylacetate CoA ligase (EC 6.2.1.30), encoded by paaK.
- Butanal + H2O + Nicotinamide-adenine-dinucleotide => Butyrate-n-C40 + 2 H + Nicotinamide-adenine-dinucleotide--reduced in the cytoplasm. aldehyde dehydrogenase butanal NAD, no gene assigned.
- Acetyl-CoA + Butyrate-n-C40 => Acetate + Butanoyl-CoA in the cytoplasm. Acetyl CoAbutyrate CoA transferase (EC 2.8.3.8), encoded by atoD and atoA.
- trans-Cinnamate + H + Nicotinamide-adenine-dinucleotide--reduced + O2 => cis-3-3-carboxyethenyl-3-5-cyclohexadiene-1-2-diol + Nicotinamide-adenine-dinucleotide in the cytoplasm. Cinnamate dioxygenase (EC 1.14.12.19), encoded by hcaE and hcaF and hcaC and hcaD.
- cis-3-3-carboxyethenyl-3-5-cyclohexadiene-1-2-diol + Nicotinamide-adenine-dinucleotide => 2-3-dihydroxicinnamic-acid + H + Nicotinamide-adenine-dinucleotide--reduced in the cytoplasm. 2 3 dihydroxycinnamate dehydrogenase (EC 1.3.1.87), encoded by hcaB.
- 2-5-diketo-D-gluconate + H + Nicotinamide-adenine-dinucleotide--reduced => 5-Dehydro-D-gluconate + Nicotinamide-adenine-dinucleotide in the cytoplasm. 2 5 diketo D gluconate reductase NADH, encoded by ghrB.
- 5-Dehydro-D-gluconate + H + Nicotinamide-adenine-dinucleotide-phosphate--reduced => L-Idonate + Nicotinamide-adenine-dinucleotide-phosphate in the cytoplasm. L indonate 5 dehydrogenase NADP (EC 1.1.1.264), encoded by idnD.
- gamma-glutamyl-gamma-butyraldehyde + H2O + Nicotinamide-adenine-dinucleotide-phosphate <=> gamma-glutamyl-gamma-aminobutyric-acid + 2 H + Nicotinamide-adenine-dinucleotide-phosphate--reduced in the cytoplasm. gamma glutamyl gamma aminobutyric acid dehydrogenase (EC 1.2.1.-), encoded by puuC.
- gamma-glutamyl-gamma-aminobutyric-acid + H2O => 4-Aminobutanoate + L-Glutamate in the cytoplasm. gamma glutamyl gamma aminobutyric acid hydrolase (EC 3.5.1.94), encoded by puuD.
- ATP + L-Glutamate + Putrescine => ADP + gamma-glutamyl-putrescine + H + Phosphate in the cytoplasm. gamma glutamyl putrescine synthase (EC 6.3.1.11), encoded by puuA.
- gamma-glutamyl-putrescine + H2O + O2 => gamma-glutamyl-gamma-butyraldehyde + Hydrogen-peroxide + Ammonium in the cytoplasm. gamma glutamyl putrescine oxidase, encoded by puuB.
- 2-5-diketo-D-gluconate + H + Nicotinamide-adenine-dinucleotide-phosphate--reduced => 2-Dehydro-L-gulonate + Nicotinamide-adenine-dinucleotide-phosphate in the cytoplasm. 2 5 diketo D gluconate reductase, encoded by dkgA or dkgB.
- 2-5-diketo-D-gluconate + H + Nicotinamide-adenine-dinucleotide-phosphate--reduced => 5-Dehydro-D-gluconate + Nicotinamide-adenine-dinucleotide-phosphate in the cytoplasm. 2 5 diketo D gluconate reductase NADPH (EC 1.1.1, 1.1.1.215), encoded by ghrB.
- H + Hydroxypyruvate + Nicotinamide-adenine-dinucleotide-phosphate--reduced => R-Glycerate + Nicotinamide-adenine-dinucleotide-phosphate in the cytoplasm. Hydroxypyruvate reductase NADPH (EC 1.1.1, 1.1.1.79, 1.1.1.81), encoded by ghrB or ghrA.
- 2-Hydroxy-3-oxopropanoate + H + Nicotinamide-adenine-dinucleotide--reduced <=> R-Glycerate + Nicotinamide-adenine-dinucleotide in the cytoplasm. tartronate semialdehyde reductase (EC 1.1.1, 1.1.1.60), encoded by glxR or garR.
- cis-3-3-carboxyethyl-3-5-cyclohexadiene-1-2-diol + Nicotinamide-adenine-dinucleotide => 3-2-3-Dihydroxyphenyl-propanoate + H + Nicotinamide-adenine-dinucleotide--reduced in the cytoplasm. 2 3 dihydroxyphenylpropionate dehydrogenase (EC 1.3.1.87), encoded by hcaB.
- 2-3-Dioxo-L-gulonate + H + Nicotinamide-adenine-dinucleotide--reduced => 3-Dehydro-L-gulonate + Nicotinamide-adenine-dinucleotide in the cytoplasm. 2 3 dioxo L gulonate reductase (EC 1.1.1.130), encoded by yiaK.
- 3-Dehydro-L-gulonate + ATP => 3-keto-L-gulonate-6-phosphate + ADP + H in the cytoplasm. 3 keto L gulonate kinase (EC 2.7.1.53), encoded by lyxK.
- 3-keto-L-gulonate-6-phosphate + H => CO2 + L-Xylulose-5-phosphate in the cytoplasm. 3 keto L gulonate 6 phosphate decarboxylase (EC 4.1.1.85), encoded by ulaD or sgbH.
- L-Xylulose-5-phosphate => L-Ribulose-5-phosphate in the cytoplasm. L xylulose 5 phosphate 3 epimerase (EC 5.-.-.-, 5.1.3.22), encoded by ulaE.
- L-Ribulose-5-phosphate <=> D-Xylulose-5-phosphate in the cytoplasm. L ribulose phosphate 4 epimerase (EC 5.1.3.4), encoded by araD or ulaF or sgbE.
- L-Galactonate + Nicotinamide-adenine-dinucleotide => H + Nicotinamide-adenine-dinucleotide--reduced + D-Tagaturonate in the cytoplasm. L galactonate oxidoreductase (EC 1.1.1.), encoded by lgoD.
- Galactitol-1-phosphate + Nicotinamide-adenine-dinucleotide <=> H + Nicotinamide-adenine-dinucleotide--reduced + D-Tagatose-6-phosphate in the cytoplasm. Galactitol 1 phosphate dehydrogenase (EC 1.1.1.251, 1.1.1.), encoded by gatD.
- H + Hydroxypyruvate + Nicotinamide-adenine-dinucleotide--reduced => R-Glycerate + Nicotinamide-adenine-dinucleotide in the cytoplasm. Hydroxypyruvate reductase NADH (EC 1.1.1.26, 1.1.1.29, 1.1.1.81), encoded by ghrA or ghrB.
- H + L-Lactaldehyde + Nicotinamide-adenine-dinucleotide--reduced <=> S-Propane-1-2-diol + Nicotinamide-adenine-dinucleotide in the cytoplasm. lacaldehyde reductase S propane 1 2 diol forming (EC 1.1.1.77), encoded by fucO.
- D-Mannitol-1-phosphate + Nicotinamide-adenine-dinucleotide <=> D-Fructose-6-phosphate + H + Nicotinamide-adenine-dinucleotide--reduced in the cytoplasm. mannitol 1 phosphate 5 dehydrogenase (EC 1.1.1.17), encoded by mtlD.
- Allulose-6-phosphate <=> D-Fructose-6-phosphate in the cytoplasm. Allulose 6 phosphate epimerase (EC 5.1.3, 5.1.3.-), encoded by alsE.
- D-Fructose-6-phosphate + H2O => D-Fructose + Phosphate in the cytoplasm. D fructose 6 phosphate phosphatase, encoded by ybiV.
- ATP + D-Fructose => ADP + D-Fructose-6-phosphate + H in the cytoplasm. hexokinase D fructoseATP (EC 2.7.1.1, 2.7.1.4), encoded by mak.
- D-Mannose-6-phosphate <=> D-Fructose-6-phosphate in the cytoplasm. mannose 6 phosphate isomerase (EC 5.3.1.8), encoded by manA.
- Nicotinamide-adenine-dinucleotide + D-Sorbitol-6-phosphate <=> D-Fructose-6-phosphate + H + Nicotinamide-adenine-dinucleotide--reduced in the cytoplasm. sorbitol 6 phosphate dehydrogenase (EC 1.1.1.140), encoded by srlD.
- D-Mannonate + Nicotinamide-adenine-dinucleotide <=> D-Fructuronate + H + Nicotinamide-adenine-dinucleotide--reduced in the cytoplasm. Mannonate oxidoreductase (EC 1.1.1.57), encoded by uxuB.
- D-Glucuronate <=> D-Fructuronate in the cytoplasm. glucuronate isomerase D glucuronate (EC 5.3.1.12), encoded by uxaC.
- H + Nicotinamide-adenine-dinucleotide--reduced + O2 + Phenylpropanoate => cis-3-3-carboxyethyl-3-5-cyclohexadiene-1-2-diol + Nicotinamide-adenine-dinucleotide in the cytoplasm. Phenylpropanoate Dioxygenase (EC 1.14.12.19), encoded by hcaE and hcaF and hcaC and hcaD.
- D-Malate + Nicotinamide-adenine-dinucleotide => CO2 + Nicotinamide-adenine-dinucleotide--reduced + Pyruvate in the cytoplasm. malate decarboxylating oxidoreductase decarboxylating (EC 1.1.1.83), encoded by dmlA.
- D-Altronate + Nicotinamide-adenine-dinucleotide <=> H + Nicotinamide-adenine-dinucleotide--reduced + D-Tagaturonate in the cytoplasm. tagaturonate reductase (EC 1.1.1.58), encoded by uxaB.
- D-Galacturonate <=> D-Tagaturonate in the cytoplasm. glucuronate isomerase D galacturonate (EC 5.3.1.12), encoded by uxaC.
- Nicotinamide-adenine-dinucleotide + Ureidoglycolate => H + Nicotinamide-adenine-dinucleotide--reduced + Oxalureate in the cytoplasm. ureidoglycolate dehydrogenase (EC 1.1.1.154, 1.1.1.350), encoded by allD.
- D-Glucose <=> D-Fructose in the cytoplasm. xylose isomerase (EC 5.3.1.5), encoded by xylA.
- ATP + D-Tagatose-6-phosphate => ADP + H + D-Tagatose-1-6-biphosphate in the cytoplasm. Phosphofructokinase (EC 2.7.1.11, 2.7.1.144, 2.7.1.56), encoded by pfkA.
- ATP + Glycerol => ADP + Glycerol-3-phosphate + H in the cytoplasm. glycerol kinase (EC 2.7.1.30), encoded by glpK.
- Glycerol-3-phosphate + H2O => Glycerol + Phosphate in the cytoplasm. glycerol 3 phosphatase (EC 3.1.3.2, 3.1.3.21), encoded by ybiV.
- H2O + Maltoheptaose => D-Glucose + Maltohexaose in the cytoplasm. Maltodextrin glucosidase maltoheptaose (EC 3.2.1.20), encoded by malZ.
- H2O + Maltohexaose => D-Glucose + Maltopentaose in the cytoplasm. Maltodextrin glucosidase maltohexaose (EC 3.2.1.20), encoded by malZ.
- Maltose + Maltopentaose => D-Glucose + Maltohexaose in the cytoplasm. Amylomaltase maltopentaose (EC 2.4.1.25), encoded by malQ.
- Maltohexaose + Phosphate <=> D-Glucose-1-phosphate + Maltopentaose in the cytoplasm. Maltodextrin phosphorylase maltohexaose (EC 2.4.1.1), encoded by malP.
- Maltopentaose + Phosphate <=> D-Glucose-1-phosphate + Maltotetraose in the cytoplasm. Maltodextrin phosphorylase maltopentaose (EC 2.4.1.1), encoded by malP.
- Maltoheptaose + Phosphate <=> D-Glucose-1-phosphate + Maltohexaose in the cytoplasm. Maltodextrin phosphorylase maltoheptaose (EC 2.4.1.1), encoded by malP.
- D-Glucose-1-phosphate <=> D-Glucose-6-phosphate in the cytoplasm. phosphoglucomutase (EC 5.4.2.2, 5.4.2.5, 5.4.2.8), encoded by pgm or yqaB.
- fructoselysine-Phosphate + H2O <=> D-Glucose-6-phosphate + L-Lysine in the cytoplasm. Fructoselysine phosphate deglycase, encoded by frlB.
- D-Glucose-6-phosphate + UDPglucose => H + alpha-alpha-Trehalose-6-phosphate + UDP in the cytoplasm. alpha alpha trehalose phosphate synthase UDP forming (EC 2.4.1.15), encoded by otsA.
- H2O + alpha-alpha-Trehalose-6-phosphate => D-Glucose-6-phosphate + D-Glucose in the cytoplasm. trehalose 6 phosphate hydrolase (EC 3.2.1.122, 3.2.1.93), encoded by treC.
- H2O + alpha-alpha-Trehalose-6-phosphate => Phosphate + Trehalose in the cytoplasm. trehalose phosphatase (EC 3.1.3.12), encoded by otsB.
- H2O + Trehalose => 2 D-Glucose in the cytoplasm. alpha alpha trehalase (EC 3.2.1.28), encoded by treF.
- alpha-D-Galactose-1-phosphate + UDPglucose <=> D-Glucose-1-phosphate + UDPgalactose in the cytoplasm. UDPglucose hexose 1 phosphate uridylyltransferase (EC 2.7.7.12), encoded by galT.
- UDPglucose <=> UDPgalactose in the cytoplasm. UDPglucose 4 epimerase (EC 5.1.3.2), encoded by galE.
- Maltose + Maltotetraose => D-Glucose + Maltopentaose in the cytoplasm. Amylomaltase maltotetraose (EC 2.4.1.25), encoded by malQ.
- H2O + Maltopentaose => D-Glucose + Maltotetraose in the cytoplasm. Maltodextrin glucosidase maltopentaose (EC 3.2.1.20, 3.2.1.74), encoded by malZ.
- H2O + Maltotetraose => D-Glucose + Maltotriose in the cytoplasm. Maltodextrin glucosidase maltotetraose, encoded by malZ.
- Maltose + Maltotriose => D-Glucose + Maltotetraose in the cytoplasm. Amylomaltase maltotriose (EC 2.4.1.25), encoded by malQ.
- H2O + Maltotriose => D-Glucose + Maltose in the cytoplasm. Maltodextrin glucosidase maltotriose (EC 3.2.1.20), encoded by malZ.
- 1-4-alpha-D-glucan => Maltohexaose in the periplasm. alpha amylase periplasm, encoded by malS.
- Arbutin-6-phosphate + H2O => D-Glucose-6-phosphate + Hydroquinone in the cytoplasm. Arbutin 6 phosphate glucohydrolase (EC 3.2.1.86), encoded by bglA.
- Acetoacetate + Acetyl-CoA => Acetoacetyl-CoA + Acetate in the cytoplasm. acetyl CoAacetoacetyl CoA transferase (EC 2.8.3.8, 2.8.3.9), encoded by atoD and atoA.
- N-acetylmuramate-6-phosphate + H2O => N-Acetyl-D-glucosamine-6-phosphate + D-Lactate in the cytoplasm. N acetylmuramate 6 phosphate hydrolase (EC 4.2.1.126), no gene assigned.
- N-Acetyl-D-glucosamine-6-phosphate + H2O => Acetate + D-Glucosamine-6-phosphate in the cytoplasm. N acetylglucosamine 6 phosphate deacetylase (EC 3.5.1.25), encoded by nagA.
- D-Glucosamine-6-phosphate + H2O => D-Fructose-6-phosphate + Ammonium in the cytoplasm. glucosamine 6 phosphate deaminase (EC 3.5.99.6), encoded by nagB.
- N-Acetyl-D-mannosamine-6-phosphate <=> N-Acetyl-D-glucosamine-6-phosphate in the cytoplasm. N acetylmannosamine 6 phosphate epimerase (EC 5.1.3.9), encoded by nanE.
- N-Acetylneuraminate => N-Acetyl-D-mannosamine + Pyruvate in the cytoplasm. N Acetylneuraminate lyase (EC 4.1.3.3), encoded by nanA.
- N-Acetyl-D-mannosamine + ATP => N-Acetyl-D-mannosamine-6-phosphate + ADP + H in the cytoplasm. N acetyl D mannosamine kinase (EC 2.7.1.60), encoded by nanK.
- Adenosine + H2O => Adenine + D-Ribose in the cytoplasm. adenosine hydrolase (EC 3.2.2.1, 3.2.2.7, 3.2.2.8), encoded by rihC.
- ATP + D-Ribose => ADP + H + alpha-D-Ribose-5-phosphate in the cytoplasm. ribokinase (EC 2.7.1.15), encoded by rbsK.
- alpha-D-Ribose-1-phosphate <=> alpha-D-Ribose-5-phosphate in the cytoplasm. phosphopentomutase (EC 5.4.2, 5.4.2.2, 5.4.2.7), encoded by deoB or yhfW.
- H2O + alpha-D-Ribose-5-phosphate => Phosphate + D-Ribose in the cytoplasm. ribose 5 phosphate phosphatase, encoded by ybiV.
- D-Allose + ATP => ADP + D-Allose-6-phosphate + H in the cytoplasm. Allose kinase (EC 2.7.1.55), encoded by alsK.
- D-Allose-6-phosphate <=> Allulose-6-phosphate in the cytoplasm. Allose 6 phosphate isomerase (EC 5.3.1.6), encoded by rpiB.
- Allantoate + 2 H2O + 2 H => CO2 + 2 Ammonium + Ureidoglycolate in the cytoplasm. allantoate amidohydrolase (EC 3.5.3.9), encoded by allC.
- D-Altronate => 2-Dehydro-3-deoxy-D-gluconate + H2O in the cytoplasm. altronate hydrolase (EC 4.2.1.7), encoded by uxaA.
- 2-Dehydro-3-deoxy-D-gluconate + ATP => 2-Dehydro-3-deoxy-D-gluconate-6-phosphate + ADP + H in the cytoplasm. 2 dehydro 3 deoxygluconokinase (EC 2.7.1.178, 2.7.1.45), encoded by kdgK.
- L-Arabinose <=> L-Ribulose in the cytoplasm. L arabinose isomerase (EC 5.3.1.4, 5.3.1.5), encoded by araA.
- ATP + L-Ribulose => ADP + H + L-Ribulose-5-phosphate in the cytoplasm. L ribulokinase L ribulose (EC 2.7.1.16), encoded by araB.
- L-ascorbate-6-phosphate + H2O => 3-keto-L-gulonate-6-phosphate + H in the cytoplasm. L ascorbate 6 phosphate lactonase (EC 3.1.1, 3.1.1.-), encoded by ulaG.
- Cytidine + H2O => Cytosine + D-Ribose in the cytoplasm. Cytidine hydrolase (EC 3.2.2.3, 3.2.2.8), encoded by rihB or rihA or rihC.
- 2-3-diaminopropionate + H2O => 2 Ammonium + Pyruvate in the cytoplasm. 2 3 diaminopropionate amonnia lyase (EC 4.3.1.15), encoded by ygeX.
- L-Fucose <=> L-fuculose in the cytoplasm. L fucose isomerase (EC 5.3.1.3), encoded by fucI.
- ATP + L-fuculose => ADP + L-Fuculose-1-phosphate + H in the cytoplasm. L fuculokinase (EC 2.7.1.51), encoded by fucK.
- H2O + Sucrose-6-phosphate => D-Fructose + D-Glucose-6-phosphate in the cytoplasm. beta fructofuranosidase (EC 3.2.1.26), no gene assigned.
- ATP + D-Fructose-1-phosphate => ADP + D-Fructose-1-6-bisphosphate + H in the cytoplasm. fructose 1 phosphate kinase (EC 2.7.1.56), encoded by fruK.
- psicoselysine <=> fructoselysine in the cytoplasm. fructoselysine 3 epimerase, encoded by frlC.
- ATP + fructoselysine => ADP + fructoselysine-Phosphate + H in the cytoplasm. Fructoselysine Kinase, encoded by frlD.
- Glycerol-2-phosphate + H2O => Glycerol + Phosphate in the periplasm. glycerol 2 phosphate phosphatase periplasmic (EC 3.1.3.19), encoded by aphA.
- D-Galactarate => 5-Dehydro-4-deoxy-D-glucarate + H2O in the cytoplasm. galactarate dehydratase (EC 4.2.1.42), encoded by garD.
- 5-Dehydro-4-deoxy-D-glucarate => 2-Hydroxy-3-oxopropanoate + Pyruvate in the cytoplasm. 5 dehydro 4 deoxyglucarate aldolase (EC 4.1.2.20), encoded by garL.
- Hydroxypyruvate <=> 2-Hydroxy-3-oxopropanoate in the cytoplasm. hydroxypyruvate isomerase (EC 5.3.1.22), encoded by hyi.
- D-Galactonate => 2-Dehydro-3-deoxy-D-galactonate + H2O in the cytoplasm. galactonate dehydratase (EC 4.2.1.140, 4.2.1.6), encoded by dgoD.
- 2-Dehydro-3-deoxy-D-galactonate + ATP => 2-Dehydro-3-deoxy-D-galactonate-6-phosphate + ADP + H in the cytoplasm. 2 dehydro 3 deoxygalactonokinase (EC 2.7.1.178, 2.7.1.58), encoded by dgoK.
- beta-D-Galactose => D-Galactose in the periplasm. aldose 1 epimerase (EC 5.1.3.3), encoded by galM.
- H2O + Melibiose => D-Galactose + D-Glucose in the cytoplasm. a galactosidase melibiose (EC 3.2.1.22), encoded by melA.
- ATP + D-Galactose <=> ADP + alpha-D-Galactose-1-phosphate + H in the cytoplasm. galactokinase (EC 2.7.1.6), encoded by galK or wcaK.
- D-Glucarate => 5-Dehydro-4-deoxy-D-glucarate + H2O in the cytoplasm. glucarate dehydratase (EC 4.2.1.40), encoded by gudD or gudX.
- Acetyl-CoA + Hexanoate-n-C60 => Acetate + Hexanoyl-CoA-n-C60CoA in the cytoplasm. Acetyl CoAhexanoate CoA transferase (EC 2.8.3.8), encoded by atoD and atoA.
- H2O + Lactose => D-Galactose + D-Glucose in the cytoplasm. b galactosidase (EC 3.2.1.108, 3.2.1.23), encoded by lacZ.
- H2O + Lactose => D-Galactose + D-Glucose in the periplasm. b galactosidase (EC 3.2.1.108, 3.2.1.23), encoded by bglX.
- L-Lyxose => L-Xylulose in the cytoplasm. Lyxose isomerase (EC 5.3.1.-), encoded by rhaA.
- ATP + L-Xylulose => ADP + H + L-Xylulose-5-phosphate in the cytoplasm. L xylulokinase (EC 2.7.1.53), encoded by araB or lyxK.
- H2O + 2-alpha-D-Mannosyl-6-phosphate-D-glycerate => R-Glycerate + D-Mannose-6-phosphate in the cytoplasm. 2 O alpha mannosyl 6 phosphate D glycerate hydrolase (EC 3.2.1.170), encoded by mngB.
- H2O + D-Mannose-6-phosphate => D-Mannose + Phosphate in the cytoplasm. mannose 6 phosphate phosphatase, encoded by ybiV.
- ATP + D-Mannose => ADP + H + D-Mannose-6-phosphate in the cytoplasm. hexokinase D mannoseATP (EC 2.7.1.1, 2.7.1.7), no gene assigned.
- D-Mannose-1-phosphate <=> D-Mannose-6-phosphate in the cytoplasm. phosphomannomutase (EC 5.4.2.8), encoded by cpsG.
- D-Mannonate => 2-Dehydro-3-deoxy-D-gluconate + H2O in the cytoplasm. D mannonate hydrolyase (EC 4.2.1.8), encoded by uxuA.
- 2-Phosphoglycolate + H2O => Glycolate + Phosphate in the cytoplasm. Phosphoglycolate phosphatase (EC 3.1.3.18), encoded by gph.
- Glycolate + Ubiquinone-8 => Glyoxylate + Ubiquinol-8 in the cytoplasm. Glycolate oxidase, encoded by glcD and glcF and glcE.
- Glycolate + Menaquinone-8 => Glyoxylate + Menaquinol-8 in the cytoplasm. Glycolate oxidase, encoded by glcD and glcF and glcE.
- 2-Demethylmenaquinone-8 + Glycolate => 2-Demethylmenaquinol-8 + Glyoxylate in the cytoplasm. Glycolate oxidase, encoded by glcD and glcF and glcE.
- 6 H2O + myo-Inositol-hexakisphosphate => myo-Inositol + 6 Phosphate in the periplasm. Phytase periplasm, encoded by appA.
- 2-Deoxy-D-ribose-1-phosphate <=> 2-Deoxy-D-ribose-5-phosphate in the cytoplasm. phosphopentomutase 2 deoxyribose (EC 5.4.2.7), encoded by deoB.
- 2-Deoxy-D-ribose-5-phosphate => Acetaldehyde + Glyceraldehyde-3-phosphate in the cytoplasm. deoxyribose phosphate aldolase (EC 4.1.2.4), encoded by deoC.
- ATP + alpha-D-Ribose-1-phosphate => ADP + H + D-Ribose-1-5-bisphosphate in the cytoplasm. ribose 1 phosphokinase, no gene assigned.
- ATP + D-Ribose-1-5-bisphosphate => ADP + 5-Phospho-alpha-D-ribose-1-diphosphate in the cytoplasm. ribose 1 5 bisphosphokinase (EC 2.7.4.23), encoded by phnN.
- H2O + alpha-D-Ribose-5-phosphate => Phosphate + D-Ribose in the periplasm. ribose 5 phosphate phosphatase, encoded by aphA.
- L-Rhamnose <=> L-Rhamnulose in the cytoplasm. L rhamnose isomerase (EC 5.3.1.14), encoded by rhaA.
- ATP + L-Rhamnulose => ADP + H + L-Rhamnulose-1-phosphate in the cytoplasm. rhamnulokinase (EC 2.7.1.5), encoded by rhaB.
- L-tartrate => H2O + Oxaloacetate in the cytoplasm. L  tartrate dehydratase (EC 4.2.1.32), encoded by ttdA and ttdB.
- 2-Oxoglutarate + O2 + Taurine => Aminoacetaldehyde + CO2 + H + Sulfite + Succinate in the cytoplasm. Taurine dioxygenase (EC 1.14.11.17), encoded by tauD.
- H2O + Trehalose => 2 D-Glucose in the periplasm. alpha alpha trehalase periplasm (EC 3.2.1.28), encoded by treA.
- H2O + UDP-N-acetyl-D-galactosamine => N-Acetyl-D-galactosamine-1-phosphate + 2 H + UMP in the periplasm. UDP N acetyl D galactosamine pyrophosphohydrolase periplasm (EC 3.6.1.45), encoded by ushA.
- N-Acetyl-D-galactosamine-1-phosphate + H2O => N-Acetyl-D-galactosamine + Phosphate in the periplasm. N acetyl D galactosamine 1 phosphatase periplasm (EC 3.1.3.10), no gene assigned.
- H2O + UDP-N-acetyl-D-glucosamine => N-Acetyl-D-glucosamine-1-phosphate + 2 H + UMP in the periplasm. UDP N acetyl D glucosamine pyrophosphohydrolase periplasm (EC 3.6.1.45), encoded by ushA.
- N-Acetyl-D-glucosamine-1-phosphate + H2O => N-Acetyl-D-glucosamine + Phosphate in the periplasm. N acetyl D glucosamine 1 phosphatase periplasm (EC 3.1.3.10), no gene assigned.
- H2O + UDPgalactose => alpha-D-Galactose-1-phosphate + 2 H + UMP in the periplasm. UDPgalactose pyrophosphohydrolase (EC 3.6.1.45), encoded by ushA.
- alpha-D-Galactose-1-phosphate + H2O => D-Galactose + Phosphate in the periplasm. D galactose 1 phosphatase (EC 3.1.3.94), encoded by agp.
- H2O + UDPglucose => D-Glucose-1-phosphate + 2 H + UMP in the periplasm. UDPglucose pyrophosphohydrolase (EC 3.6.1.45, 3.6.1.8, 3.6.1.9), encoded by ushA.
- H2O + UDP-D-glucuronate => D-Glucuronate-1-phosphate + 2 H + UMP in the periplasm. UDP D glucuronate pyrophosphohydrolase periplasm, encoded by ushA.
- D-Glucuronate-1-phosphate + H2O => D-Glucuronate + Phosphate in the periplasm. Glucuronate 1 phosphate phosphatase periplasm, no gene assigned.
- H2O + Uridine => D-Ribose + Uracil in the cytoplasm. Uridine hydrolase (EC 3.2.2.3), encoded by rihB or rihA or rihC.
- D-Xylose <=> D-Xylulose in the cytoplasm. xylose isomerase (EC 5.3.1.5), encoded by xylA.
- ATP + D-Xylulose => ADP + H + D-Xylulose-5-phosphate in the cytoplasm. xylulokinase (EC 2.7.1.17), encoded by xylB or araB.

Genes: ghrB, mhpA, lyxK, idnO, gutQ, kdsD, amyA, malS, bglA, atoD, atoA, prpE, nanA, rihC, nagA, frmA, feaB, puuC, aldB, alsK, rpiB, allC, alsE, uxaA, malQ, nanE, nanK, araA, ulaG, hcaE, hcaF, hcaC, hcaD, rihB, rihA, ygeX, dgoK, kdgK, dgoA, dhaK, dhaL, dhaM, ptsH, ptsI, hcaB, mhpB, dkgA, dkgB, yiaK, deoC, ybiV, fucI, fucK, fucA, ygbL, fruK, frlB, frlC, frlD, aphA, gpsA, nagB, agp, garD, lgoD, dgoD, galK, wcaK, galM, melA, puuD, puuB, puuA, maa, garL, gudD, gudX, gatD, gldA, glcD, glcF, glcE, glpK, idnK, gntK, uxaC, mak, mhpC, mhpE, hyi, ghrA, idnD, ulaD, sgbH, lacZ, bglX, aldA, fucO, rhaA, mtlD, dmlA, manA, uxuB, mngB, prpD, prpB, prpC, acnB, malZ, malP, scpB, scpA, uxuA, pflA, pflB, grcA, tdcE, mhpD, paaK, pfkA, gph, pgm, yqaB, appA, cpsG, tdcD, scpC, deoB, yhfW, pta, phnN, rbsK, araB, araD, ulaF, sgbE, rhaB, rhaD, srlD, uxaB, ttdA, ttdB, tauD, kbaZ, kbaY, gatZ, gatY, treC, otsB, otsA, treF, treA, glxR, garR, ushA, galE, galT, allD, ulaE, xylA, xylB